Organism: Mus musculus
Source: MouseCyc (gene list; steps from MetaCyc)

Reaction steps:
1. a glycogen + n phosphate => an α-limit dextrin + n α-D-glucopyranose 1-phosphate (EC 2.4.1.1)
2. an α-limit dextrin => a debranched α-limit dextrin (EC 3.2.1.33, 2.4.1.25)
3. a debranched α-limit dextrin + n H2O => n D-glucopyranose (EC 3.2.1.3)
4. D-glucopyranose + ATP => D-glucopyranose 6-phosphate + ADP + H+ (EC 2.7.1.1, 2.7.1.2)
5. a debranched α-limit dextrin + n phosphate => n α-D-glucopyranose 1-phosphate (EC 2.4.1.1)
   follows step 2
6. α-D-glucopyranose 1-phosphate <=> D-glucopyranose 6-phosphate (EC 5.4.2.2)

Genes (8): Pygb, Pygm, Pygl, Pgm1, Pgm2l1, Pgm2, Pgm3, Pgm5

Pathway name: glycogen degradation II

Identifier: PWY-5941
Synonyms: glycogenolysis II
Pathway class: Glycan Degradation; Glycogen Degradation
Expected taxonomic range: Archaea; Bacteria; Opisthokonta
